Complex: mTORC1 complex
Organism: Mus musculus
Complex Portal accession: CPX-4473
Also called: Mammalian TORC1; Mammalian target of rapamycin complex 1; Mammalian TOR complex 1; Mechanistic target of rapamycin complex 1; mTOR complex 1
Assembly: Heterohexamer

Serine/threonine protein kinase complex that regulates cellular metabolism, growth and survival in response to hormones, growth factors, nutrients, energy and stress signals by way of, directly or indirectly, affecting the phosphorylation of at least 800 proteins. Key pathways regulated by mTORC1 include: protein synthesis by phosphorylating key regulators of mRNA translation and ribosome synthesis; pyrimidine biosynthesis pathway; ribosome synthesis by activating RNA polymerase III-dependent transcription; lipid synthesis; mitochondrial biogenesis to maintain energy homeostasis; negative regulation of autophagy; feedback control on upstream growth factor signaling; regulation of microtubules. Inactivated by Rapamycin, stress and starvation, which, consequently, induces autophagy and ensures that cells grow only during favourable conditions. mTORC1 plays a role in cancer and obesity. Subcellular localization varies and may ensure precise spatial and temporal control of cell growth.

Properties: mTORC1 is an obligate dimer which adopts a cage-like architecture. The dimeric interfaces are formed by interlocking interactions between the Mtor and Rptor subunits. MW = 1 MDa, approximate dimensions 290 x 210 x 135 A.

Gene Ontology: protein serine/threonine kinase activity (GO:0004674); cellular response to DNA damage stimulus (GO:0006974); cellular response to osmotic stress (GO:0071470); positive regulation of cell growth (GO:0030307); TORC1 complex (GO:0031931); positive regulation of glycolytic process (GO:0045821); cellular response to hypoxia (GO:0071456); cellular response to nutrient levels (GO:0031669); positive regulation of pentose-phosphate shunt (GO:1905857); positive regulation of lipid biosynthetic process (GO:0046889); negative regulation of autophagy (GO:0010507)

Components:
Rptor (Regulatory-associated protein of mTOR, UniProt Q8K4Q0), 2 copies
Mlst8 (Target of rapamycin complex subunit LST8, UniProt Q9DCJ1), 2 copies
Mtor (Serine/threonine-protein kinase mTOR, UniProt Q9JLN9), 2 copies

Comment: The mTORC1 complex has been reported to localise in different cell compartments, however a greater number of evidences indicate it localises in the nucleus.
EC: 2.7.11.1
Rhea reactions: RHEA:17989, RHEA:46608
Evidence: biological system reconstruction evidence based on orthology evidence used in manual assertion (ECO:0005544)
References: PMID 24385483, PMID 26678875, PMID 23636326, PMID 19143637, PMID 22500797, PMID 29424687, PMID 19299511, PMID 20670887, PMID 17041623, PMID 30647914, PMID 28283069